Transcription factor: NR1H2 (nuclear receptor subfamily 1 group H member 2)
Species: Homo sapiens
Database: OmniPath curated transcription factor targets

Targets, with the resources that list them (3):
- ABCA1 (ATP binding cassette subfamily A member 1): CollecTRI, DoRothEA, ExTRI, GEREDB, GOA, TFactS, TRRUST; PMID 15292368, 15831500, 16141411, 16644917, 16825483, 19258656, 20951680, 21507939 and 1 more
- ABCG1 (ATP binding cassette subfamily G member 1): CollecTRI, DoRothEA, ExTRI, GEREDB, ReMap, TFactS, TRRUST; PMID 15292368, 15831500, 16141411, 19258656
- ABCG4 (ATP binding cassette subfamily G member 4): CollecTRI, DoRothEA, TRRUST; PMID 16141411
